# Prostaglandin E2 receptor EP2 subtype (gene PTGER2, UniProt P43116, HMDBP08156, locus 14q22); also called PGE receptor EP2 subtype, PGE2 receptor EP2 subtype, Prostanoid EP2 receptor

Organism: Homo sapiens
Location: Cell membrane; Multi-pass membrane protein
General function: Involved in G-protein coupled receptor protein signaling pathway
Specific function: Receptor for prostaglandin E2 (PGE2). The activity of this receptor is mediated by G(s) proteins that stimulate adenylate cyclase. The subsequent raise in intracellular cAMP is responsible for the relaxing effect of this receptor on smooth muscle
Domains: 7tm_1 (PF00001)

## Associated metabolites
Cyclic AMP; Prostaglandin E2; Misoprostol (PMID 16039053, 18472336, 12097143, 9313928, 11602631)

## Gene Ontology
Component: membrane part; intrinsic to membrane; integral to membrane; cell part
Function: g-protein coupled receptor activity; receptor activity; transmembrane receptor activity; prostaglandin e receptor activity; prostaglandin receptor activity; prostanoid receptor activity; icosanoid receptor activity; molecular transducer activity; signal transducer activity
Process: g-protein coupled receptor protein signaling pathway; cell surface receptor linked signaling pathway; signaling pathway; signaling

## References
PMID 15489334, PMID 8078484, PMID 10521663